Activation of the coagulation pathway and oxidative stress in cardiopulmonary bypass (CPB)
Biochemical Changes in Cardiopulmonary Bypass in Cardiac Surgery: New Insights. Luan Oliveira Ferreira, et al. J Pers Med. 2023 Oct;13(10). PMC10608001, F1

Activation of the coagulation pathway and oxidative stress in cardiopulmonary bypass (CPB). The contact surface is responsible for producing activated factor XII (FXIIa), which induces the intrinsic coagulation pathway, leading to thrombin formation. Factor XIIa converts the high-molecular-weight kininogen (HMWK) into bradykinin. Bradykinin stimulates the release of nitric oxide and inflammatory cytokines. Cytokines stimulate the extrinsic pathway of coagulation and potentiate the formation of thrombin and clot formation and have direct effects on leukocytes. CPB initiates multiple processes that stimulate the production of reactive oxygen species (ROS). The main forms of cardiac ROS are superoxide (O2−) and hydrogen peroxide (H2O2).

Text mining of the figure suggests these Homo sapiens genes: UBA2, SEMA6A, KNG1, BCKDK, TF, IL1B, IL6, TNF, FBLIM1, GOPC, CA1, PCLAF, SELE, SELL, SELP, DECR1, CYBA, CYBB, DUOX1, DUOX2, NCF1, NCF2, NCF4, NOX1, NOX3, NOX4, NOX5, RAC1, CPB1
